DLGAP1-AS2 (Homo sapiens): relations recorded in Comparative Toxicogenomics Database
Gene-to-gene relations here were derived automatically, often by joining two papers through a shared chemical. They need not mean that one gene acts on the other.

DLGAP1-AS2 controls expression of BEX2 [PMID 33656867]; C5AR1 [PMID 33656867]; CDH2 [PMID 33656867]; DLGAP1 [PMID 33656867]; EGLN3 [PMID 33656867]; INHBA [PMID 33656867]; IQSEC3 [PMID 33656867]; IRGQ [PMID 33656867]; KIAA1614 [PMID 33656867]; METRN [PMID 33656867]; NPR3 [PMID 33656867]; NYAP1 [PMID 33656867]; S100A2 [PMID 33656867]; SEMA3G [PMID 33656867]; ZNF114 [PMID 33656867]; ZNF662 [PMID 33656867].
DLGAP1-AS2 has its expression controlled by NOG [PMID 27188386].
DLGAP1-AS2 has its state changed by AQP7 [PMID 11972053, 32406909]; AQP9 [PMID 11972053, 19341753, 32406909]; AS3MT [PMID 28537708, 32406909]; CTSL [PMID 23968587, 32406909]; GSTO1 [PMID 16930657, 32406909]; PNP [PMID 12928150, 19248796, 32406909]; SLCO1B1 [PMID 16479312, 32406909].
DLGAP1-AS2 is affected by Diallyl sulfide [PMID 36758788]; Didecyldimethylammonium [PMID 32763356]; aristolochic acid A [PMID 33212167]; arsenite(3-) [PMID 32406909]; azaspiracid [PMID 28939011]; benzo[a]pyrene [PMID 32234424]; bisphenol A [PMID 32387340]; cyclosporin A [PMID 27989131]; diallyl disulfide [PMID 36758788]; dorsomorphin [PMID 27188386]; doxorubicin [PMID 30031762]; entinostat [PMID 26272509, 27188386]; hydroxyl [PMID 33656867]; methylisothiazolinone [PMID 31629900]; methylmercury chloride [PMID 28001369]; methylparaben [PMID 31745603]; ozone [PMID 33656867]; p-chloromercuribenzoic acid [PMID 26272509, 27188386]; phenylmercury acetate [PMID 27188386]; reactive oxygen species [PMID 33656867]; sodium arsenite [PMID 34032870]; valproic acid [PMID 28001369, 29154799].
DLGAP1-AS2 is in a complex with G3BP1.